Trilaciclib dihydrochloride
KEGG drug D11987
Also called: Cosela (TN)

## Properties
  Formula: C24H30N8O. 2HCl
  Exact mass: 518.2076
  Mol weight: 519.47

## Efficacy
  Antineoplastic, Cyclin-dependent kinase (CDK) inhibitor

## Diseases
  Small cell lung cancer

## Targets
  CDK4/6

## Pathways of the targets
  Cell cycle (hsa04110)
  PI3K-Akt signaling pathway (hsa04151)
  Pathways in cancer (hsa05200)
  Small cell lung cancer (hsa05222)

## Classification
  Anatomical Therapeutic Chemical (ATC) classification > V VARIOUS > V03 ALL OTHER THERAPEUTIC PRODUCTS > V03A ALL OTHER THERAPEUTIC PRODUCTS > V03AF Detoxifying agents for antineoplastic treatment > V03AF12 Trilaciclib
  USP drug classification > Antineoplastics > Antineoplastic Adjuncts/Mitigators > Trilaciclib
  Target-based classification of drugs > Protein kinases > Serine/threonine kinases > CMGC group > CDK4/6
  New drug approvals in the USA [br08319.html] > New molecular entities and new therapeutic biological products
  New drug approvals in the USA, Europe and Japan [br08328.html] > Approval dates by FDA, EMA and PMDA

## Comment
  ATC code: V03AF12
  Chemical structure group: DG03146
  Product (DG03146): D11987<US>

## Cross-references
  PubChem: 497620400
